Organism: Mus musculus
Source: UbiBrowser, known E3 ligase substrates

Substrates (1):
- Irs1 (insulin receptor substrate 1): PMID 29884820

E3 family: RING
E3 ubiquitin ligase: Trim72 (tripartite motif-containing 72)
